One subsystem of iLJ478, a genome-scale metabolic model of Thermotoga maritima MSB8: 1 reaction and 1 gene.

1. Glycogen hydrolysis by samylases
   Glycogen (n=1500 repeat units) (glc alpha 1,4/6 glc) + 1124 H2O -> 750 D-Glucose + 375 Maltose  (extracellular space)
   Genes: TM1840
   MetaNetX MNXR100337

Subsystem: Glycogen Metabolism